Organism: Homo sapiens

Regulation collected from pathway and interaction resources:
PRKACA (cAMP-dependent protein kinase catalytic subunit alpha) activates [this gene product] [HPRD, HPRD-phos, PhosphoPoint, PhosphoSite, SIGNOR, iPTMnet, phosphoELM; PMID 12167624, 17322306, 18212344, 18669648, 19651622, 19664995, 20068231]
CSNK2A1 (Casein kinase II subunit alpha) acts on [this gene product] [HINT, HPRD, PhosphoPoint, SPIKE; PMID 25852190, 29999490, 32707033, 7657714, 18790693]
CDK1 (Cyclin-dependent kinase 1) acts on [this gene product] [HPRD, NetworKIN, PhosphoSite, iPTMnet, phosphoELM; PMID 17570479]
MYC (Myc proto-oncogene protein) activates [this gene product] [SPIKE; PMID 17093053]
Signalling regulators without a cited paper, each acts on [this gene product]: PRKX, PRKY [HPRD, PhosphoSite, phosphoELM]
AR (Androgen receptor) regulates transcription of [this gene product] [HTRIdb; PMID 20610535]
CREB1 (Cyclic AMP-responsive element-binding protein 1) induces transcription of [this gene product] [DoRothEA-A, ExTRI, HTRI, HTRIdb, NTNU.Curated, TRRUST, DoRothEA confidence A; PMID 21266110]
E2F4 (Transcription factor E2F4) regulates transcription of [this gene product] [ARACNe-GTEx, ENCODE-proximal, HTRIdb, PAZAR, ReMap, DoRothEA confidence B; PMID 17531812]
MYC (Myc proto-oncogene protein) regulates transcription of [this gene product] [ENCODE-proximal, HTRIdb; PMID 18414489]
NFKB1 complex induces transcription of [this gene product] [ExTRI, TRRUST; PMID 21266110]
NFKB1 (Nuclear factor NF-kappa-B p105 subunit) induces transcription of [this gene product] [ARACNe-GTEx, TRRUST, DoRothEA confidence A; PMID 21266110]
NFKB1+NFKB2 complex induces transcription of [this gene product] [ExTRI, TRRUST; PMID 21266110]
NFKB1+REL complex induces transcription of [this gene product] [ExTRI, TRRUST; PMID 21266110]
NFKB1+RELA complex induces transcription of [this gene product] [ExTRI, TRRUST; PMID 21266110]
NFKB1+RELB complex induces transcription of [this gene product] [ExTRI, TRRUST; PMID 21266110]
NFKB2 complex induces transcription of [this gene product] [ExTRI, TRRUST; PMID 21266110]
NFKB2+REL complex induces transcription of [this gene product] [ExTRI, TRRUST; PMID 21266110]
NFKB2+RELA complex induces transcription of [this gene product] [ExTRI, TRRUST; PMID 21266110]
NFKB2+RELB complex induces transcription of [this gene product] [ExTRI, TRRUST; PMID 21266110]
REL complex induces transcription of [this gene product] [ExTRI, TRRUST; PMID 21266110]
RELA complex induces transcription of [this gene product] [ExTRI, TRRUST; PMID 21266110]
RELA (Transcription factor p65) induces transcription of [this gene product] [ARACNe-GTEx, TRRUST, DoRothEA confidence A; PMID 21266110]
RELA+RELB complex induces transcription of [this gene product] [ExTRI, TRRUST; PMID 21266110]
RELB complex induces transcription of [this gene product] [ExTRI, TRRUST; PMID 21266110]
REL+RELA complex induces transcription of [this gene product] [ExTRI, TRRUST; PMID 21266110]
REL+RELB complex induces transcription of [this gene product] [ExTRI, TRRUST; PMID 21266110]
hsa-miR-146b-3p targets the mRNA of [this gene product] [miRTarBase; PMID 33278308]
Phosphorylation at Thr607 by CDK1 [HPRD, KEA, PhosphoSite, phosphoELM; PMID 17570479]
Phosphorylation at Thr610 by CDK1 [HPRD, PhosphoSite, phosphoELM]
Phosphorylation at Ser622 by PRKACA [HPRD, KEA, PhosphoSite, SIGNOR; PMID 17322306, 18669648, 19651622, 19664995, 20068231, 12167624]
Phosphorylation at Ser623 by PRKACA [HPRD, KEA, PhosphoSite, SIGNOR, phosphoELM; PMID 12167624, 18212344, 18669648, 19651622, 20068231, 17322306, 19664995]; PRKX [HPRD, PhosphoSite, phosphoELM]; PRKY [HPRD, PhosphoSite, phosphoELM]
Phosphorylation at Ser624 by PRKACA [KEA; PMID 12167624]
Binding partners, no direction known: APP [HINT, InnateDB; PMID 21244100, 21832049]; ARRB1 [HINT, IntAct, SPIKE; PMID 17353931, 17620599, 33961781, 17145710]; ARRB2 [HINT, IntAct, SPIKE; PMID 17353931, 17620599, 33961781, 17145710]; CEBPA [SPIKE; PMID 8972203]; COIL [HPRD, Lit-BM-17, MPPI, SPIKE; PMID 9679133, 16713569, 19381672]; CSNK2A1+CSNK2B [SPIKE; PMID 12396231]; CSNK2B [BioGRID, HPRD, SPIKE; PMID 9013635, 16713569, 17038328]; POLR1A [BioGRID, HPRD, SPIKE; PMID 10567578]; YWHAG [DOMINO, HINT, HPRD, IntAct, SPIKE; PMID 15324660, 17353931, 33961781, 36931259, 17145710]; YWHAZ [HINT, SPIKE; PMID 15161933, 17353931, 17145710]

Intercellular roles and location: intracellular

Target: NOLC1
Identifier: Q14978
Protein name: Nucleolar and coiled-body phosphoprotein 1